Atg16l1: innate immunity interactions
Curated in InnateDB. Organism: Mus musculus.

- Atg16l1 interacts with Rab33b (physical association). pull down, fibroblast, embryonic fibroblast cell line, PMID 18448665; anti tag coimmunoprecipitation, fibroblast, kidney, PMID 18448665; affinity chromatography technology, PMID 18448665
- Atg16l1 interacts with Rab35 (physical association). anti tag coimmunoprecipitation, fibroblast, kidney, PMID 18448665
- Atg16l1 physically associates with Atg16l1 (physical association). anti tag coimmunoprecipitation, stem cell, embryonic stem cell, PMID 12665549; anti tag coimmunoprecipitation, fibroblast, embryonic fibroblast cell line, PMID 18448665; two hybrid, PMID 12665549
- Atg16l1 physically associates with Atg16l1 (physical association; Atg16l1 as self, Atg16l1 as self). anti tag coimmunoprecipitation, stem cell, embryonic stem cell, PMID 12665549; anti tag coimmunoprecipitation, fibroblast, embryonic fibroblast cell line, PMID 18448665; two hybrid, PMID 12665549
- Atg5 interacts with Atg16l1 (physical association). anti tag coimmunoprecipitation, fibroblast, kidney, PMID 18448665; anti tag coimmunoprecipitation, stem cell, PMID 12665549; two hybrid, PMID 12665549; affinity chromatography technology, PMID 12665549
- Complex of 3 interactors (physical association). anti tag coimmunoprecipitation, epithelial cell, cervical cancer cell line, PMID 12665549
- Complex of 3 interactors (physical association). molecular sieving, hepatocyte, liver, PMID 12665549
- Fadd interacts with Atg16l1 (physical association). tandem affinity purification, fibroblast, embryonic fibroblast cell line, PMID 18946037; affinity chromatography technology, PMID 18946037
- Rab33a physically interacts with Atg16l1 (physical interaction). pull down, PMID 18448665
- Rab33b physically interacts with Atg16l1 (physical interaction). pull down, PMID 18448665